hsa-miR-301b
Organism: Homo sapiens
Identifier: MIMAT0004958

Regulation collected from pathway and interaction resources:
1. EGR1 (Early growth response protein 1) regulates transcription of hsa-miR-301b [TransmiR; PMID 20811575]
2. IL6 (Interleukin-6) represses transcription of hsa-miR-301b [TransmiR; PMID 20146264]
3. POU5F1 (POU domain, class 5, transcription factor 1) induces transcription of hsa-miR-301b [TransmiR; PMID 24960162]